# Cer1
Organism: Mus musculus
Protein name: Cerberus

Receptors in cell-cell communication lists:
1. Mrc2 (C-type mannose receptor 2): listed by LIANA mouse consensus
2. Q8BQD1: listed by OmniPath ligrecextra; inhibition
3. Wnt1 (Proto-oncogene Wnt-1): listed by OmniPath ligrecextra; inhibition
4. Wnt10a (Protein Wnt-10a): listed by OmniPath ligrecextra; inhibition
5. Wnt10b (Protein Wnt-10b): listed by OmniPath ligrecextra; inhibition
6. Wnt16 (Protein Wnt-16): listed by OmniPath ligrecextra; inhibition
7. Wnt2 (Protein Wnt-2): listed by OmniPath ligrecextra; inhibition
8. Wnt2b (Protein Wnt-2b): listed by OmniPath ligrecextra; inhibition
9. Wnt3 (Proto-oncogene Wnt-3): listed by OmniPath ligrecextra; inhibition
10. Wnt3a (Protein Wnt-3a): listed by OmniPath ligrecextra; inhibition
11. Wnt4 (Protein Wnt-4): listed by OmniPath ligrecextra; inhibition
12. Wnt6 (Protein Wnt-6): listed by OmniPath ligrecextra; inhibition
13. Wnt7a (Protein Wnt-7a): listed by OmniPath ligrecextra; inhibition
14. Wnt7b (Protein Wnt-7b): listed by OmniPath ligrecextra; inhibition
15. Wnt8a (Protein Wnt-8a): listed by OmniPath ligrecextra; inhibition
16. Wnt9a (Protein Wnt-9a): listed by OmniPath ligrecextra; inhibition
17. Wnt9b (Protein Wnt-9b): listed by OmniPath ligrecextra; inhibition